Candidate Homo sapiens genes, from OCR of the figure and alias matching: STAMBP, CREB5, PRKACB, CREB3, PRKACA, CREM, PRKACG, CREB1, CREB3L1, POMC, PRKAR1B, MC1R, TP53, PRKAR1A, PRKAR2B, CREB3L4, ATF2, CREB3L3, PRKAR2A, CREB3L2, ATF1

Caption: The sun’s ultraviolet light damages DNA in cells in the skin, particularly keratinocytes and melanocytes. In keratinocytes, DNA damage triggers p53, which induces expression of POMC. POMC is cleaved to produce αMSH, a hormone that is released from the keratinocyte. MC1R, a receptor on melanocytes, binds αMSH, causing activation of PKA through production of cAMP. PKA then phosphorylates CREB, activating it as a transcription factor that up-regulates the expression of MITF, a melanocyte lineage specific transcription factor. MITF in turn activates multiple genes involved in pigmentation and cell survival, allowing continued melanin production despite UV-induced DNA damage. Because the melanocyte has sustained DNA damage, some proteins produced downstream of MITF may harbor mutations. Proteins expressed downstream of MITF are degraded by the proteasome and epitopes, including those with mutations, are presented on MHC class I.
Paper: Correlates of metastatic melanoma response to checkpoint inhibition. Elizabeth H. Byrne, et al. Cancer. ;123(Suppl 11):2143-2153. PMC5445935, F1
Pathway figure: Correlates of metastatic melanoma response to checkpoint inhibition
